Different apoptotic pathways are modulated by PEDF
Anti-tumor effects of pigment epithelium-derived factor (PEDF): implication for cancer therapy. A mini-review. Louiza Belkacemi, et al. J Exp Clin Cancer Res. 2016;35:4. PMC4706649, Fig. 2

Different apoptotic pathways are modulated by PEDF. 1. PEDF contributes to apoptosis in endothelial cells via the extrinsic FAS/FASL pathway [] 2. PEDF can sequentially induce the expression of PPARγ and p53 in endothelial cells. Stimulated p53 increases pro-apoptotic PUMA, inducing this protein to initiate the intrinsic pathway to apoptosis [ ] 3. Also, PEDF mediates endothelial cell apoptosis through JNK activation, leading to cellular FLICE-like inhibitory protein (c-FLIP) blockade, which propels cells into a pro-apoptotic state []. 4. PEDF can utilize the BCL2 family of proteins from the intrinsic pathway to stimulate apoptosis in tumors. Notably, activated caspase-8 stimulates apoptosis via two parallel cascades: it either directly cleaves and activates caspase-3, or it can cleave BID, a pro-apoptotic BCL2 family protein. tBID activation of BAX results in oligomerization of BAX on the cell membrane []. Anti-apoptotic BCL2 protein inhibits BAX oligomerization by sequestering tBID. The ratio of BAX/BCL2 may be more important than either promoters alone in determining apoptosis []. (→) means protein activation, and (—) means protein inhibition

Possible Homo sapiens genes, matched automatically to the figure's text: FAS, FADD, CASP3, CASP8, BID, CASP9, BAX, BCL2
